Relations of Homo sapiens G2E3 in Comparative Toxicogenomics Database, through Pathway Commons
Gene-to-gene relations here were derived automatically, often by joining two papers through a shared chemical. They need not mean that one gene acts on the other.

G2E3 has its expression controlled by NOG [PMID 27188386].
G2E3 has its state changed by AQP7 [PMID 11972053, 32406909]; AQP9 [PMID 11972053, 19341753, 32406909]; AS3MT [PMID 28537708, 32406909]; CTSL [PMID 23968587, 32406909]; GSTO1 [PMID 16930657, 32406909]; PNP [PMID 12928150, 19248796, 32406909]; SLCO1B1 [PMID 16479312, 32406909].
G2E3 is affected by (-)-epigallocatechin 3-gallate [PMID 22079256]; 17beta-estradiol [PMID 19167446]; 2,3,7,8-tetrachlorodibenzodioxine [PMID 22298810]; Enterolactone [PMID 19167446]; Gold [PMID 25523186]; N(alpha)-methyl-L-tryptophan [PMID 31054353]; Resveratrol [PMID 19167446]; Zinc deficiency [PMID 18593933]; aflatoxin B1 [PMID 27153756]; aflatoxin M1 [PMID 30928695]; all-trans-retinoic acid [PMID 21934132]; aristolochic acid A [PMID 33212167]; arsenite(3-) [PMID 32406909]; atrazine [PMID 22378314]; benzo[a]pyrene [PMID 21632981, 22316170, 27901495]; benzo[a]pyrene diol epoxide I [PMID 20018196, 20382639]; butanal [PMID 26079696]; cadmium atom [PMID 35301059]; cadmium dichloride [PMID 26472689]; calcitriol [PMID 21592394]; carbamazepine [PMID 25979313]; cisplatin [PMID 25270620, 27392435, 27594783]; coumestrol [PMID 19167446]; cyclosporin A [PMID 25562108]; dicrotophos [PMID 28302478].
G2E3 is affected by diethylstilbestrol [PMID 36621641]; dorsomorphin [PMID 27188386]; doxorubicin [PMID 29803840]; formaldehyde [PMID 23649840]; hydrogen peroxide [PMID 18951874]; irinotecan [PMID 18927307]; ochratoxin A [PMID 30559759]; paracetamol [PMID 22230336]; perfluorooctane-1-sulfonic acid [PMID 27153767]; phenylmercury acetate [PMID 26272509, 27188386]; potassium chromate [PMID 22079256]; quercetin [PMID 21632981]; sunitinib [PMID 31533062]; testosterone [PMID 21592394]; trichostatin A [PMID 24935251, 26272509, 27188386]; valproic acid [PMID 23179753, 27188386, 29154799]; vorinostat [PMID 27188386].
G2E3 is in a complex with G3BP1.